stu-11 (WB:WBGene00006296)
Organism: Caenorhabditis elegans
Type: Gene Ontology causal activity model

Annotated activities:
- WBGene00006296 acts causally upstream of or within establishment of mitotic spindle orientation [mutant phenotype: PMID 9649522]
- WBGene00006296 acts causally upstream of or within embryo development ending in birth or egg hatching [mutant phenotype: PMID 9649522]
- WBGene00006296 acts causally upstream of or within mitotic cell cycle [mutant phenotype: PMID 9649522]